Anabolism of Beta-Alanine via the spermine and spermidine pathways
The Synthesis and Role of β-Alanine in Plants. Anutthaman Parthasarathy, et al. Front Plant Sci. 2019;10:921. PMC6657504, F2

Anabolism of β-Alanine via the spermine and spermidine pathways. The enzyme class (EC) numbers shown in figure correspond to the following enzymes: spermidine dehydrogenase [EC 1.5.99.6], polyamine oxidase [EC 1.5.3.14], diamine oxidase [EC 1.4.3.22], aldehyde dehydrogenase [EC 1.2.1.3], and pantoate-β-alanine ligase (AMP-forming) [EC 6.3.2.1]. The dotted lines show the pantothenate and CoA biosynthesis pathway into which β-alanine can be fed. BCAA, branched chain amino acid.
